brensocatib
Type: synthetic organic, approved drug

Targets:
cathepsin C [Ctsc] (inhibitor, inhibition; pIC50 7.6; mouse; PMID 27690432)
cathepsin C [Ctsc] (inhibitor, inhibition; pIC50 7.7; rat; PMID 27690432)
cathepsin C [CTSC] (inhibitor, inhibition, selective; pKd 8.6; human; PMID 27690432)
cathepsin C [CTSC] (inhibitor, inhibition, selective; pIC50 8.4; human; PMID 27690432)